Pathway: dimethylallyl diphosphate biosynthesis
Organism: Pseudomonas fluorescens (strain Pf0-1)

Class: Isoprenoid biosynthesis

Sub-pathway: dimethylallyl diphosphate from (2E)-4-hydroxy-3-methylbutenyl diphosphate
Step 1 of 1: 4-hydroxy-3-methylbut-2-enyl diphosphate reductase, gene ispH (Pfl01_4849), UniProt Q3K6L8, EC 1.17.7.4
  isopentenyl diphosphate + 2 oxidized [2Fe-2S]-[ferredoxin] + H2O = (2E)-4-hydroxy-3-methylbut-2-enyl diphosphate + 2 reduced [2Fe-2S]-[ferredoxin] + 2 H(+) [RHEA:24488]
  dimethylallyl diphosphate + 2 oxidized [2Fe-2S]-[ferredoxin] + H2O = (2E)-4-hydroxy-3-methylbut-2-enyl diphosphate + 2 reduced [2Fe-2S]-[ferredoxin] + 2 H(+) [RHEA:24825]
  Cofactors: [4Fe-4S] cluster
  Evidence for the pathway: by sequence model
